Pknox1 (MGI:MGI:1201409)
Organism: Mus musculus
Type: Gene Ontology causal activity model

Annotated activities:
- Pknox1 has DNA binding [direct assay: PMID 9405651]
- Pknox1 has DNA-binding transcription factor activity, RNA polymerase II-specific [direct assay: PMID 10373562]
- Pknox1 has RNA polymerase II cis-regulatory region sequence-specific DNA binding; input Pax6 [genetic interaction: PMID 17049510]
- Pknox1 has RNA polymerase II cis-regulatory region sequence-specific DNA binding; input Fshb [direct assay: PMID 14764653]
- Pknox1 has RNA polymerase II cis-regulatory region sequence-specific DNA binding [direct assay: PMID 10381567]
- Pknox1 has chromatin binding; input Pck1 [direct assay: PMID 22780989]
- Pknox1 acts causally upstream of or within angiogenesis [mutant phenotype: PMID 16847320]
- Pknox1 acts causally upstream of or within T cell differentiation (occurs in thymus; results in acquisition of features of T cell) [mutant phenotype: PMID 16314502]
- Pknox1 acts causally upstream of or within erythrocyte differentiation (occurs in blood; results in acquisition of features of erythrocyte) [mutant phenotype: PMID 16847320]
- Pknox1 acts causally upstream of or within hemopoiesis (results in development of liver) [mutant phenotype: PMID 17904118]
- Pknox1 acts causally upstream of or within camera-type eye development (results in development of eye) [mutant phenotype: PMID 16847320]
- Pknox1 acts causally upstream of or within regulation of transcription by RNA polymerase II [direct assay: PMID 10373562]
- Pknox1 acts causally upstream of or within positive regulation of transcription by RNA polymerase II (input Hoxb1) [direct assay: PMID 10381567]
- Pknox1 has protein binding; input Smad3 [physical interaction: PMID 14764653]
- Pknox1 has protein binding; input Pbx3 [physical interaction: PMID 10381567]
- Pknox1 has protein binding; input Smad2 [physical interaction: PMID 14764653]
- Pknox1 has protein binding; input Smad4 [physical interaction: PMID 14764653]
- Pknox1 has protein binding; input Pbx1 [physical interaction: PMID 14764653]
- Pknox1 has protein binding; input Meis1 [physical interaction: PMID 10373562]
- Pknox1 has protein binding; input Pbx2 [physical interaction: PMID 10381567]
Other statements:
- Pknox1 (located in cytoplasm) [direct assay: PMID 15087118]
- Pknox1 (located in nucleus (part of blood; part of erythrocyte)) [direct assay: PMID 16847320]
- Pknox1 (located in nucleus (part of brain)) [direct assay: PMID 16847320]
- Pknox1 (located in nucleus (part of pancreas primordium; part of epithelial cell)) [direct assay: PMID 17049510]
- Pknox1 (located in nucleus) [direct assay: PMID 15087118]
- Pknox1 (part of transcription regulator complex) [direct assay: PMID 10373562]